Organism: Chloroherpeton thalassium (strain ATCC 35110 / GB-78)

Sub-pathway: L-histidine from 5-phospho-alpha-D-ribose 1-diphosphate
Step 3 of 9: Phosphoribosyl-AMP cyclohydrolase, gene hisI (Ctha_1880), UniProt B3QU88, EC 3.5.4.19
  1-(5-phospho-beta-D-ribosyl)-5'-AMP + H2O = 1-(5-phospho-beta-D-ribosyl)-5-[(5-phospho-beta-D-ribosylamino)methylideneamino]imidazole-4-carboxamide [RHEA:20049]
  Cofactors: Mg(2+), Zn(2+)
  Location: Cytoplasm
  Function: Catalyzes the hydrolysis of the adenine ring of phosphoribosyl-AMP.
  Evidence for the pathway: by sequence model
Step 4 of 9: 1-(5-phosphoribosyl)-5-[(5-phosphoribosylamino)methylideneamino] imidazole-4-carboxamide isomerase, gene hisA (Ctha_1401), UniProt B3QRR1, EC 5.3.1.16
  1-(5-phospho-beta-D-ribosyl)-5-[(5-phospho-beta-D-ribosylamino)methylideneamino]imidazole-4-carboxamide = 5-[(5-phospho-1-deoxy-D-ribulos-1-ylimino)methylamino]-1-(5-phospho-beta-D-ribosyl)imidazole-4-carboxamide [RHEA:15469]
  Location: Cytoplasm
  Evidence for the pathway: by sequence model
Step 5 of 9: Imidazole glycerol phosphate synthase subunit HisF, gene hisF (Ctha_0100), UniProt B3QSI0, EC 4.3.2.10
  5-[(5-phospho-1-deoxy-D-ribulos-1-ylimino)methylamino]-1-(5-phospho-beta-D-ribosyl)imidazole-4-carboxamide + L-glutamine = D-erythro-1-(imidazol-4-yl)glycerol 3-phosphate + 5-amino-1-(5-phospho-beta-D-ribosyl)imidazole-4-carboxamide + L-glutamate + H(+) [RHEA:24793]
  Location: Cytoplasm
  Function: IGPS catalyzes the conversion of PRFAR and glutamine to IGP, AICAR and glutamate. The HisF subunit catalyzes the cyclization activity that produces IGP and AICAR from PRFAR using the ammonia provided by the HisH subunit.
  Evidence for the pathway: by sequence model
Step 6 of 9: Imidazoleglycerol-phosphate dehydratase, gene hisB (Ctha_1863), UniProt B3QTX2, EC 4.2.1.19
  D-erythro-1-(imidazol-4-yl)glycerol 3-phosphate = 3-(imidazol-4-yl)-2-oxopropyl phosphate + H2O [RHEA:11040]
  Location: Cytoplasm
  Evidence for the pathway: by sequence model

Pathway: L-histidine biosynthesis (amino-acid biosynthesis) in Chloroherpeton thalassium (strain ATCC 35110 / GB-78).
